glycolate and glyoxylate degradation II

Organism: Pseudomonas aeruginosa PAO1
Source: PAMDB

Proteins
3-isopropylmalate dehydratase large subunit (leuC, PA3121); Malate synthase G (glcB, PA0482)

Metabolites
L-Malic acid; Adenosine diphosphate; Coenzyme A; NADH; Isocitric acid; Carbon dioxide; Water; Oxalacetic acid; Succinic acid; Tartronate semialdehyde; Hydrogen Ion; Adenosine triphosphate; cis-Aconitic acid; Citric acid; 3-Phosphoglyceric acid; NAD; Glyoxylic acid; Glyceric acid; Acetyl-CoA